2-aminoethoxydiphenylborane
Rattus norvegicus, Comparative Toxicogenomics Database, MeSH C504876

Interactions in context:
- 2-aminoethoxydiphenylborane inhibits the reaction [cadmium acetate results in increased expression of BAX protein] (PMID 29883672)
- 2-aminoethoxydiphenylborane inhibits the reaction [cadmium acetate results in decreased expression of BCL2 protein] (PMID 29883672)
- 2-aminoethoxydiphenylborane inhibits the reaction [cadmium acetate results in increased cleavage of CASP12 protein] (PMID 29883672)
- 2-aminoethoxydiphenylborane inhibits the reaction [cadmium acetate results in increased cleavage of CASP3 protein] (PMID 29883672)
- 2-aminoethoxydiphenylborane inhibits the reaction [3,5-dihydroxyphenylglycine results in increased activity of GRM1 protein] (PMID 14622174)

Effects on cell and tissue processes:
- 2-aminoethoxydiphenylborane inhibits the reaction [cadmium acetate results in increased apoptotic process], in Skull, Osteoblasts, Cells, Cultured (PMID 29883672)
- 2-aminoethoxydiphenylborane inhibits the reaction [cadmium acetate affects calcium ion homeostasis], in Skull, Osteoblasts, Cells, Cultured (PMID 29883672)
- 2-aminoethoxydiphenylborane inhibits the reaction [cadmium acetate results in decreased cell population proliferation], in Skull, Osteoblasts, Cells, Cultured (PMID 29883672)
